MPZ signalling
Organism: Homo sapiens
Source: CellChatDB v2

Ligand -> receptor pairs (+ joins subunits):
1. MPZ -> MPZL1 (cell-cell contact; KEGG: hsa04514)
2. MPZ -> MPZ (cell-cell contact; KEGG: hsa04514)
3. MPZL1 -> MPZL1 (cell-cell contact; KEGG: hsa04514)

Ligand-side genes: MPZ (Myelin protein P0); MPZL1 (Myelin protein zero-like protein 1)
Receptor genes: MPZ (Myelin protein P0); MPZL1 (Myelin protein zero-like protein 1)